Organism: Saccharomyces cerevisiae S288C

Components:
- RTT101 (Cullin-8, UniProt P47050)
- MMS1 (E3 ubiquitin-protein ligase linker protein MMS1, UniProt Q06211)
- ESC2 (Protein ESC2, UniProt Q06340)
- HRT1 (RING-box protein HRT1, UniProt Q08273)

EC: 2.3.2
Evidence: biological system reconstruction evidence based on inference from background scientific knowledge used in manual assertion (ECO:0005547)
References: PMID 20139071, PMID 21554755

Complex: CUL8-MMS1-ESC2 E3 ubiquitin ligase complex
Complex Portal accession: CPX-1166
Also called: CRL complex; Cullin-RING ligase complex

Ubiquitin ligase complex that may play a role in transcriptional silencing at telomeric, rDNA and homothallic mating loci.

Properties: A typical Cullin-RING ligase consists of the RING protein HRT1, a cullin, a linker protein, and a substrate receptor. The globular HRT1 binds the E2 enzyme and appears to stimulate ubiquitin transfer by induction of subtle structural changes.

Gene Ontology: heterochromatin assembly (GO:0031507); heterochromatin formation (GO:0031507); Cul8-RING ubiquitin ligase complex (GO:0035361); ubiquitin protein ligase activity (GO:0061630)